MEF2 (Myocyte enhancer factor 2)
Signalling relations curated in SPIKE. Organism: Homo sapiens.

Family with members: MEF2A, MEF2B, MEF2C, MEF2D